cag pathogenicity island protein 22
KEGG ortholog K12107
Symbol: cag22

[Pathways]
- Epithelial cell signaling in Helicobacter pylori infection (map05120)

[Modules]
- Helicobacter pylori pathogenicity signature, cagA pathogenicity island (M00564)

[Functional classification]
- KEGG Orthology (KO) > Brite Hierarchies > Protein families: signaling and cellular processes > Secretion system
- Secretion system > Type IV secretion system > Cag pathogenicity island (PAI) protein

[Cross-references]
- TC: 3.A.7.12.1

[References]
- Kutter S et al. Protein subassemblies of the Helicobacter pylori Cag type IV secretion system revealed by localization and interaction studies. J Bacteriol 190:2161-71 (2008) doi:10.1128/JB.01341-07
- Fischer W et al. Systematic mutagenesis of the Helicobacter pylori cag pathogenicity island: essential genes for CagA translocation in host cells and induction of interleukin-8. Mol Microbiol 42:1337-48 (2001) doi:10.1046/j.1365-2958.2001.02714.x
